Pathway figure: Beta-catenin signaling: a novel mediator of fibrosis and potential therapeutic target
Paper: β-catenin signaling: a novel mediator of fibrosis and potential therapeutic target. Anna P. Lam, et al. Curr Opin Rheumatol. ;23(6):562-567. PMC3280691, F1
Automatic matches of the figure's words to Homo sapiens gene names (unchecked): LRP6, LRP5, AXIN2, AXIN1, APC, CTNNB1
Automatic matches of the figure's words to Mus musculus gene names (unchecked): wh, Lrp6, Lrp5, Axin2, Axin1, Apc, Ctnnb1

Caption: In the absence of Wnt (left), cytosolic β-catenin is continually phosphorylated by casein kinase 1α (CK1α) and glycogen synthase kinase 3β (GSK-3β) within an Axin1 scaffold complex. This phosphorylation allows β-catenin to be recognized by a specific E3 ligase (βTrCP, not shown), which catalyzes the ubiquitylation and rapid degradation of β-catenin. The adenomatous polyposis coli (APC) tumor suppressor participates in the phosphodestruction of β-catenin by antagonizing β-catenin dephosphorylation by phosphatases. During Wnt activation (right), GSK3β activity is inhibited directly by LDL receptor related protein 5 and 6 (LRP5/6), which allows β-catenin to accumulate, enter the nucleus, interact with LEF/TCF family members and activate target genes. Fibrosis-relevant targets of Wnt/β-catenin signaling remain to be clarified. General targets of Wnt/β-catenin signaling include negative feedback regulators, Axin2, Naked (NKD) and Dickkopf (DKK).
